3-phenylpropanoate degradation in Photorhabdus laumondii subsp. laumondii (strain DSM 15139 / CIP 105565 / TT01) (Photorhabdus luminescens subsp. laumondii)

Class: Aromatic compound metabolism

Member: 3-phenylpropionate-dihydrodiol/cinnamic acid-dihydrodiol dehydrogenase, gene hcaB (plu2207), UniProt Q7N4V7, EC 1.3.1.87
  3-(cis-5,6-dihydroxycyclohexa-1,3-dien-1-yl)propanoate + NAD(+) = 3-(2,3-dihydroxyphenyl)propanoate + NADH + H(+) [RHEA:25062]
  (2E)-3-(cis-5,6-dihydroxycyclohexa-1,3-dien-1-yl)prop-2-enoate + NAD(+) = (2E)-3-(2,3-dihydroxyphenyl)prop-2-enoate + NADH + H(+) [RHEA:25066]
  Function: Converts 3-phenylpropionate-dihydrodiol (PP-dihydrodiol) and cinnamic acid-dihydrodiol (CI-dihydrodiol) into 3-(2,3-dihydroxylphenyl)propanoic acid (DHPP) and 2,3-dihydroxicinnamic acid (DHCI), respectively.
  Evidence for the pathway: by sequence model
Member: 3-phenylpropionate/cinnamic acid dioxygenase ferredoxin subunit, gene hcaC (plu2206), UniProt Q7N4V8
  Cofactors: [2Fe-2S] cluster
  Function: Part of the multicomponent 3-phenylpropionate dioxygenase, that converts 3-phenylpropionic acid (PP) and cinnamic acid (CI) into 3-phenylpropionate-dihydrodiol (PP-dihydrodiol) and cinnamic acid-dihydrodiol (CI-dihydrodiol), respectively. This protein seems to be a 2Fe-2S ferredoxin.
  Evidence for the pathway: by sequence model
Member: 3-phenylpropionate/cinnamic acid dioxygenase ferredoxin--NAD(+) reductase component, gene hcaD (plu2209), UniProt Q7N4V5, EC 1.18.1.3
  2 reduced [2Fe-2S]-[ferredoxin] + NAD(+) + H(+) = 2 oxidized [2Fe-2S]-[ferredoxin] + NADH [RHEA:16521]
  Cofactors: FAD
  Function: Part of the multicomponent 3-phenylpropionate dioxygenase, that converts 3-phenylpropionic acid (PP) and cinnamic acid (CI) into 3-phenylpropionate-dihydrodiol (PP-dihydrodiol) and cinnamic acid-dihydrodiol (CI-dihydrodiol), respectively.
  Evidence for the pathway: by sequence model
Member: 3-phenylpropionate/cinnamic acid dioxygenase subunit alpha, gene hcaE (plu2204), UniProt Q7N4W0, EC 1.14.12.19
  3-phenylpropanoate + NADH + O2 + H(+) = 3-(cis-5,6-dihydroxycyclohexa-1,3-dien-1-yl)propanoate + NAD(+) [RHEA:20357]
  (E)-cinnamate + NADH + O2 + H(+) = (2E)-3-(cis-5,6-dihydroxycyclohexa-1,3-dien-1-yl)prop-2-enoate + NAD(+) [RHEA:25058]
  Cofactors: Fe cation, [2Fe-2S] cluster
  Function: Part of the multicomponent 3-phenylpropionate dioxygenase. Converts 3-phenylpropionic acid (PP) and cinnamic acid (CI) into 3-phenylpropionate-dihydrodiol (PP-dihydrodiol) and cinnamic acid-dihydrodiol (CI-dihydrodiol), respectively.
  Evidence for the pathway: by sequence model
Member: 3-phenylpropionate/cinnamic acid dioxygenase subunit beta, gene hcaF (plu2205), UniProt Q7N4V9, EC 1.14.12.19
  3-phenylpropanoate + NADH + O2 + H(+) = 3-(cis-5,6-dihydroxycyclohexa-1,3-dien-1-yl)propanoate + NAD(+) [RHEA:20357]
  (E)-cinnamate + NADH + O2 + H(+) = (2E)-3-(cis-5,6-dihydroxycyclohexa-1,3-dien-1-yl)prop-2-enoate + NAD(+) [RHEA:25058]
  Evidence for the pathway: by sequence model
Member: 2,3-dihydroxyphenylpropionate/2,3-dihydroxicinnamic acid 1,2-dioxygenase, gene mhpB (plu2208), UniProt Q7N4V6, EC 1.13.11.16
  3-(2,3-dihydroxyphenyl)propanoate + O2 = (2Z,4E)-2-hydroxy-6-oxonona-2,4-dienedioate + H(+) [RHEA:23840]
  (2E)-3-(2,3-dihydroxyphenyl)prop-2-enoate + O2 = (2Z,4E,7E)-2-hydroxy-6-oxonona-2,4,7-trienedioate + H(+) [RHEA:25054]
  Cofactors: Fe(2+)
  Function: Catalyzes the non-heme iron(II)-dependent oxidative cleavage of 2,3-dihydroxyphenylpropionic acid and 2,3-dihydroxicinnamic acid into 2-hydroxy-6-ketononadienedioate and 2-hydroxy-6-ketononatrienedioate, respectively.
  Evidence for the pathway: by sequence model
